Organism: Methanothrix thermoacetophila (strain DSM 6194 / JCM 14653 / NBRC 101360 / PT) (Methanosaeta thermophila)

Member: 7,8-didemethyl-8-hydroxy-5-deazariboflavin synthase, gene cofG (Mthe_0221), UniProt A0B5P5, EC 4.3.1.32
  5-amino-5-(4-hydroxybenzyl)-6-(D-ribitylimino)-5,6-dihydrouracil + S-adenosyl-L-methionine = 7,8-didemethyl-8-hydroxy-5-deazariboflavin + 5'-deoxyadenosine + L-methionine + NH4(+) + H(+) [RHEA:55204]
  Cofactors: [4Fe-4S] cluster
  Evidence for the pathway: by sequence model

Pathway: coenzyme F0 biosynthesis (cofactor biosynthesis) in Methanothrix thermoacetophila (strain DSM 6194 / JCM 14653 / NBRC 101360 / PT) (Methanosaeta thermophila).
